Automatic matches of the figure's words to Homo sapiens gene names (unchecked): SOST, APC, CTNNB1, LRP6, LRP5

Caption: Wnt signaling pathways. (a) Canonical Wnt pathway: in the absence of Wnt ligands, β-catenin is degraded by a complex composed of glycogen synthase kinase-3β (GSK3), caseine kinase I (CKI), adenomatous polyposis coli (PCI) and Axin. Wnt proteins binding to their coreptor complex (Frizzled + low-density lipoprotein receptor-related protein (LRP) 5/6) leads to inhibition of GSK3 mediated by disheveled (Dvl) protein. In this condition, β-catenin translocates into the nucleus and together with T-cell factor (TCF)/lymphoid enhancer factor 1 (LEF) induces the expression of Wnt target genes, leading to osteoblast differentiation, up-regulation of osteoprotegerin (OPG) and down-regulation of Receptor activator of nuclear factor-kappa B ligand (RANKL). Dickkopf (Dkk) protein and sclerostin (SOST) inhibit this pathway by binding LRP5/6; moreover, Dkk-1 induces SOST. Pro-inflammatory cytokines tumor necrosis factor (TNF)α and interleukin (IL)-1β induce Dkk-1 and SOST; IL-17 down-regulates Wnt canonical pathway indirectly, enhancing the production of TNFα and IL-1β; furthermore, IL-6 induces differentiation of B cells into plasma cells which express Dkk-1. (b) Wnt/Ca2+pathway: Wnt proteins binding to the Frizzled receptor lead to the activation of Dvl via activation of G-proteins (G). Dvl leads to cytoplasmic calcium (Ca2+) release from the endoplasmic reticulum via phospholipase C (PLC) and inositol 1,4,5-trisphosphate (IP3). Intracellular Ca2+ in turn activates calcineurin, which activates the nuclear factor of activated T-cells (NFAT), inducing the expression of Wnt target genes, leading to osteoblast differentiation.
Paper: Wnt Signaling and Biological Therapy in Rheumatoid Arthritis and Spondyloarthritis. Daniela Cici, et al. Int J Mol Sci. 2019 Nov;20(22):5552. PMC6888549, F1
Pathway figure: Wnt signaling pathways
